RANBP2 (Homo sapiens): relations recorded in PhosphoSitePlus

RANBP2 has its phosphorylation controlled by CDK1 [PMID 15302935, 16964243, 17924679, 18234856, 18452278, 18669648 and 39 more]; CHEK1 [PMID 21712546, 21851590, 23186163].
RANBP2 has its state changed by CDK1 [PMID 15302935, 16964243, 17698605, 17924679, 18234856, 18452278 and 43 more].